DOCK6 (dedicator of cytokinesis 6)
Signalling relations curated in SPIKE. Organism: Homo sapiens.

- Member of: RhoGEFs (family)